Regulog: Zur - Bacteroidaceae
Species: Bacteroidaceae
Database: RegPrecise 3
Biological process: Zinc homeostasis
Effector: Zinc ion, (Zn2+)
Regulator family: FUR
Regulator type: Transcription factor
Regulation mode: repressor
Genomes: Bacteroides thetaiotaomicron VPI-5482 (6 genes); Bacteroides fragilis NCTC 9343 (2 genes); Bacteroides ovatus ATCC 8483 (8 genes); Bacteroides uniformis ATCC 8492 (5 genes); Bacteroides vulgatus ATCC 8482 (6 genes); Bacteroides stercoris ATCC 43183 (5 genes); Bacteroides eggerthii DSM 20697 (5 genes); Bacteroides dorei DSM 17855 (6 genes); Bacteroides plebeius DSM 17135 (3 genes); Bacteroides cellulosilyticus DSM 14838 (6 genes); Bacteroides coprophilus DSM 18228 (4 genes)
Most common sites: TTGCAACTTTGTTGCAC, TTGCAACAAGATTGCAT, CCGCAACTTTGTTGCAT, TTGCAATTTAGTTGCAT, ATGCAACTCAGTTGCAA, ATGCAAGCAAGTTGCAT

Regulated gene orthologs, most conserved first:
- czcB (Zinc efflux system, CzcB protein): 10 of 11 genomes (BT2038, BACOVA_00676, BACUNI_01632, BVU_2035, BACSTE_03132, BACEGG_00329, BACDOR_03390, BACPLE_01608, BACCELL_01043, BACCOPRO_03244)
- zur (Zinc homeostasis transcriptional regulator Zur, Fur family): 10 of 11 genomes (BT2511, BF1284, BACOVA_01600, BACUNI_04664, BVU_2483, BACSTE_01592, BACEGG_01378, BACDOR_03935, BACCELL_03974, BACCOPRO_03123)
- czcA (Zinc efflux system, CzcA protein): 9 of 11 genomes (BT2039, BACOVA_00675, BACUNI_01633, BVU_2036, BACSTE_03133, BACEGG_00328, BACDOR_03391, BACPLE_01609, BACCOPRO_03245)
- czcC (Zinc efflux system, CzcC protein): 9 of 11 genomes (BT2040, BACOVA_00674, BACUNI_01634, BVU_2037, BACSTE_03134, BACEGG_00327, BACDOR_03392, BACPLE_01610, BACCOPRO_03246)
- zntA (Zinc-regulated zinc transporting ATPase ZntA): 9 of 11 genomes (BT2512, BF1283, BACOVA_01601, BACUNI_04663, BVU_2484, BACSTE_01593, BACEGG_01379, BACDOR_03936, BACCELL_03973)
- copA (Copper-translocating P-type ATPase (EC 3.6.3.4)): 4 of 11 genomes (BACOVA_04047, BVU_3023, BACDOR_04615, BACCELL_04344)
- omp_Zn (putative zinc-regulated TonB-dependent outer membrane transporter): 3 of 11 genomes (BT1139, BACOVA_04045, BACCELL_04342)
- copZ (Possible copper binding protein, chaperone CopZ): 2 of 11 genomes (BACOVA_04046, BACCELL_04343)
